Reaction: Ferricenium hexafluorophosphate (MNXM162427) + cyclohex-1-ene-1-carbonyl-CoA (MNXM3956) = Ferrocenium hexafluorophosphate (MNXM162428) + cyclohexa-1,5-diene-1-carbonyl-CoA (MNXM1657)
Not balanced or not checked.

The same reaction in each source database:
- SABIO-RK: Cyclohex-1-ene-1-carboxyl-CoA + Ferricenium hexafluorophosphate = S-1,5-Cyclohexadiene-1-carboxylate coenzymeA + Ferrocenium hexafluorophosphate

Names: cyclohex-1-ene-1-carbonyl-CoA dehydrogenase
EC numbers: 1.3.8.10 (cyclohex-1-ene-1-carbonyl-CoA dehydrogenase)
Source identifiers: SABIO-RK 15717
MetaNetX MNXR195106
